Pyrimidine metabolism in Clostridium ljungdahlii DSM 13528
Subsystem of iHN637, a genome-scale metabolic model of Clostridium ljungdahlii DSM 13528. It holds 13 reactions and 15 genes.

1. Aspartate carbamoyltransferase (ASPCT), EC 2.1.3.2
   L-Aspartate + Carbamoyl phosphate => N-Carbamoyl-L-aspartate + H+ + Phosphate  (cytosol)
   Genes: CLJU_RS17595 and CLJU_RS17590

2. Dihydroorotase (DHORTS), EC 3.5.2.3
   (S)-Dihydroorotate + H2O <=> N-Carbamoyl-L-aspartate + H+  (cytosol)
   Genes: CLJU_RS18360

3. Cytosine deaminase (CSND), EC 3.5.4.1
   Cytosine + H2O + H+ => Ammonium + Uracil  (cytosol)
   Genes: CLJU_RS09420

4. Dihydrouracil dehydrogenase (NADP) (DURAD), EC 1.3.1.2
   5,6-dihydrouracil + Nicotinamide adenine dinucleotide phosphate <=> H+ + Nicotinamide adenine dinucleotide phosphate - reduced + Uracil  (cytosol)
   Genes: CLJU_RS17650

5. DUTP diphosphatase (DUTPDP), EC 3.6.1.-, 3.6.1.23, 3.6.1.9
   DUTP + H2O => DUMP + H+ + Diphosphate  (cytosol)
   Genes: CLJU_RS04975

6. Uridylate kinase (dUMP) (URIDK2r), EC 2.7.4.13, 2.7.4.4, 2.7.4.9
   ATP + DUMP <=> ADP + DUDP  (cytosol)
   Genes: pyrH [CLJU_RS06400]

7. DCMP deaminase (DCMPDA), EC 3.5.4.12
   DCMP + H2O + H+ => DUMP + Ammonium  (cytosol)
   Genes: CLJU_RS01140

8. Dihydroorotic acid (menaquinone-8) (DHORD5)
   (S)-Dihydroorotate + Menaquinone 8 => Menaquinol 8 + Orotate  (cytosol)
   Genes: CLJU_RS17575 and CLJU_RS17580

9. Orotate phosphoribosyltransferase (ORPT), EC 2.4.2.10
   Orotidine 5'-phosphate + Diphosphate <=> Orotate + 5-Phospho-alpha-D-ribose 1-diphosphate  (cytosol)
   Genes: CLJU_RS17570

10. Orotidine-5'-phosphate decarboxylase (OMPDC), EC 4.1.1.23
   H+ + Orotidine 5'-phosphate => CO2 + UMP  (cytosol)
   Genes: CLJU_RS17585

11. UMP kinase (UMPK), EC 2.7.4.4, 2.7.4.22, 2.7.4.14
   ATP + UMP <=> ADP + UDP  (cytosol)
   Genes: pyrH [CLJU_RS06400]

12. Pyrimidine-nucleoside phosphorylase (cytosine) (PYNP1), EC 2.4.2.2
   Cytosine + Alpha-D-Ribose 1-phosphate => Cytidine + Phosphate  (cytosol)
   Genes: deoA [CLJU_RS08925]

13. Thioredoxin reductase (NADPH) (TRDR), EC 1.8.1.9, 1.6.4.5
   H+ + Nicotinamide adenine dinucleotide phosphate - reduced + Oxidized thioredoxin => Nicotinamide adenine dinucleotide phosphate + Reduced thioredoxin  (cytosol)
   Genes: CLJU_RS13735 or CLJU_RS19940

Genes: CLJU_RS17595, CLJU_RS17590, CLJU_RS09420, CLJU_RS17650, CLJU_RS04975, CLJU_RS01140, CLJU_RS18360, CLJU_RS17575, CLJU_RS17580, CLJU_RS17585, CLJU_RS17570, deoA, CLJU_RS13735, CLJU_RS19940, pyrH